ZNF440 (zinc finger protein 440)
Signalling relations curated in SPIKE. Organism: Homo sapiens.

Interacts with: MDFI (IP) [PMID 16189514, 16713569]; MAP4K5 (Y2H) [PMID 20936779]; KRTAP4-12 (IP) [PMID 16189514, 16713569]; PJA1 (IP) [PMID 16169070]